KCNS1 (Homo sapiens): relations recorded in Comparative Toxicogenomics Database
This database curates links between chemicals and genes. Its gene-to-gene pairs are inferred by rule, often only because both genes are linked to the same chemical, so the cited papers may not show a direct effect.

KCNS1 has its expression controlled by TGFB1 [PMID 30165855].
KCNS1 is affected by 17beta-estradiol [PMID 30165855]; Resveratrol [PMID 23557933]; aristolochic acid A [PMID 33212167]; benzo[a]pyrene [PMID 27901495]; rotenone [PMID 29955902]; silicon dioxide [PMID 25351596]; triclosan [PMID 30510588].